# serine/threonine kinase 31
Class: enzyme
Family: Other-unique family
Genes: human STK31; mouse Stk31; rat Stk31

Ligands:
compound 25 [PMID: 17935989] (inhibitor, inhibition; pKi 5.8; human; PMID 17935989)